Reaction: 1-naphthol + H2O = naphthalene-1,4-diol
Not balanced or not checked.
Compounds:
- 1-naphthol (MNXM4238; chebi:10319), C10H8O, charge 0, SMILES OC1=C2C=CC=CC2=CC=C1
- H2O (WATER; mnx:WATER), H2O, charge 0, SMILES [H]O[H]
- naphthalene-1,4-diol (MNXM6355; chebi:34063), C10H8O2, charge 0, SMILES OC1=CC=C(O)C2=CC=CC=C12

The same reaction in each source database:
- ModelSEED: H2O + 1-Naphthol = 2 H+ + Naphthalene-1,4-diol

Names: rxn927_c; rxn927_v

Source identifiers: ModelSEED rxn33128, ModelSEED rxn33149
MetaNetX MNXR180274
